U2 small nuclear ribonucleoprotein A'
KEGG ortholog K11092
Symbol: SNRPA1

## Pathways
  Spliceosome (map03040)

## Functional classification
  KEGG Orthology (KO) > Brite Hierarchies > Protein families: genetic information processing > Spliceosome
  Spliceosome > Complex A > U2 snRNP components > U2 snRNP specific factors
  Spliceosome > Complex B > U2 snRNP components > U2 snRNP specific factors
  Spliceosome > Complex C > U2 snRNP components > U2 SnRNP specific factors

## Genes in model organisms
  Homo sapiens (human): SNRPA1
  Mus musculus (house mouse): Snrpa1
  Drosophila melanogaster (fruit fly): U2A
  Caenorhabditis elegans (nematode): mog-2
  Saccharomyces cerevisiae (budding yeast): LEA1
  Arabidopsis thaliana (thale cress): U2A'
  Rattus norvegicus (rat): Snrpa1
  Danio rerio (zebrafish): snrpa1
  Schizosaccharomyces pombe (fission yeast): lea1
  Oryza sativa japonica (Japanese rice): 4328823

## References
  Caspary F and Seraphin B. The yeast U2A'/U2B complex is required for pre-spliceosome formation. EMBO J 17:6348-58 (1998) PMID:9799242
